Enzyme: arabinogalactan exo alpha-(1,3)-beta-L-arabinopyranosyl-(1->3)-L-arabinofuranosidase (non-reducing end)
EC 3.2.1.223
Class: Hydrolases > Glycosylases > Glycosidases, i.e. enzymes that hydrolyse O- and S-glycosyl compounds
Systematic name: type II arabinogalactan exo alpha-(1,3)-[beta-L-arabinopyranosyl-(1->3)-L-arabinofuranose] hydrolase (non-reducing end)
Also called: 3-O-beta-L-arabinopyranosyl-alpha-L-arabinofuranosidase; AAfase

## Reaction
  Hydrolysis of beta-L-Arap-(1->3)-L-Araf disaccharides from non-reducing terminals in branches of type II arabinogalactan attached to proteins.

## Comment
  The enzyme, characterized from the bacterium Bifidobacterium pseudocatenulatum, specifically hydrolyses beta;-L-Arap-(1->3)-L-Araf disaccharides from the non-reducing terminal of arabinogalactan using an exo mode of action. It is active with arabinogalactan-proteins (AGPs) containing type II arabinogalactans such as gum arabic AGP and larch AGP. The enzyme can also hydrolyse alpha-D-Galp-(1->3)-L-Araf disaccharides (cf. EC 3.2.1.215) with a much lower activity.

## Orthologs
  3-O-beta-L-arabinopyranosyl-alpha-L-arabinofuranosidase (K28752)

## History
  EC 3.2.1.223 created 2023

## References
  Sasaki et al. Assimilation of arabinogalactan side chains with novel 3-O-beta-L-arabinopyranosyl-alpha-L-arabinofuranosidase in Bifidobacterium pseudocatenulatum. Microbiome Res Rep 2:#12 (2023)
